hsa-miR-4787-5p
Homo sapiens, miRTarBase

Content: experimentally tested microRNA to target interactions; genes are those of the organism named

Weak evidence from HITS-CLIP, PMID 19536157 (1):
CENPO

Weak evidence from HITS-CLIP, PMID 22927820 (1):
- PKD1 (polycystin 1, transient receptor potential channel interacting)

Weak evidence from HITS-CLIP, PMID 23706177 (1):
SNX22

Weak evidence from HITS-CLIP, PMID 23824327 (3):
- LYRM4 (LYR motif containing 4)
- PHLDA3 (pleckstrin homology like domain family A member 3)
- STX4 (syntaxin 4)

Weak evidence from PAR-CLIP, PMID 20371350 (1):
PTPRF

Weak evidence from PAR-CLIP, PMID 21572407 (2):
FAM222B, PIP5K1C

Weak evidence from PAR-CLIP, PMID 22291592 (1):
- ALDOA (aldolase, fructose-bisphosphate A)

Weak evidence from PAR-CLIP, PMID 23592263 (9):
- VPS51 (VPS51 subunit of GARP complex)
- PER3 (period circadian regulator 3)
- STMN3 (stathmin 3)
- CYP2B6 (cytochrome P450 family 2 subfamily B member 6)
- SNX19 (sorting nexin 19)
- POU3F1 (POU class 3 homeobox 1)
- MYADM (myeloid associated differentiation marker)
- FN3K (fructosamine 3 kinase)
- HAAO (3-hydroxyanthranilate 3,4-dioxygenase)

Weak evidence from PAR-CLIP, PMID 24398324 (1):
- ANKRD45 (ankyrin repeat domain 45)

Weak evidence from PAR-CLIP, PMID 26701625 (13):
ARHGDIA C10orf95 CBX8 CTXN1 ECE1 FKBP4 GATAD2A GUK1 IER2 MTSS2 P4HB SPECC1L SPSB1

Weak evidence from PAR-CLIP, PMID 27292025 (2):
- IDE (insulin degrading enzyme)
- RHOB (ras homolog family member B)
